Negative regulation of (Dimerization of STAT) in JAK STAT pathway ( JAK-STAT pathway and regulation pathway Diagram )
Source: INOH, through Pathway Commons. Organism: Homo sapiens.
Pathway Commons derived these pairs by rule from the database's reactions. Any PMIDs belong to those reactions, and may not test the pair. Where INOH names a whole class, such as kinases, every member is listed, tested or not.

Relations between its molecules:
PTPN11 changes the state of STAT5A, STAT5B [PMID 10617656, 10698507, 11090077, 12468433, 12796379, 15003515 and 9 more].
PTPN11 controls phosphorylation of STAT5A, STAT5B [PMID 10617656].

Genes (3): PTPN11, STAT5A, STAT5B